EC 3.1.3.1: alkaline phosphatase (BRENDA) (part 9 of 13)

Ziegler, A.J.; Florian, J.; Ballicora, M.A.; Herlinger, A.W. Alkaline phosphatase inhibition by vanadyl-beta-diketone complexes: electron density effects (2009), J. Enzyme Inhib. Med. Chem., 24, 22-28.
Organisms: Bos taurus
Substrates and products: 4-nitrophenyl phosphate + H2O -> 4-nitrophenol + phosphate
Metals and ions: Mg2+
Inhibitors (-): bis(1,1,1-trifluoroacetylacetonato)oxovanadium(IV); bis(3-chloroacetylacetonato)oxovanadium(IV); bis(3-chloroacetylacetonato)oxovanadium(IV)(4-Mepy); bis(3-methylacetylacetonato)oxovanadium(IV); bis(acetylacetonato)oxovanadium(IV); bis(acetylacetonato)oxovanadium(IV)(4-Mepy); bis(benzoylacetonato)oxovanadium(IV); Na3VO4; VOSO4
Ki: 0.00007 mM for bis(1,1,1-trifluoroacetylacetonato)oxovanadium(IV) (pH 8, 37°C); 0.00015 mM for bis(3-chloroacetylacetonato)oxovanadium(IV) (pH 8, 37°C); 0.00034 mM for bis(3-methylacetylacetonato)oxovanadium(IV) (pH 8, 37°C); 0.0004 mM for bis(benzoylacetonato)oxovanadium(IV) (pH 8, 37°C); 0.00043 mM for bis(acetylacetonato)oxovanadium(IV) (pH 8, 37°C); 0.00049 mM for Na3VO4 (pH 8, 37°C); 0.00055 mM for VOSO4 (pH 8, 37°C); 0.00069 mM for bis(acetylacetonato)oxovanadium(IV)(4-Mepy) (pH 8, 37°C); 0.00104 mM for bis(3-chloroacetylacetonato)oxovanadium(IV)(4-Mepy) (pH 8, 37°C)
Source tissue: intestine
pH optimum: 8 (assay at)
Temperature optimum: 37 °C (assay at)
Names used: alkaline phosphatase; APase

Zalatan, J.G.; Fenn, T.D.; Herschlag, D. Comparative enzymology in the alkaline phosphatase superfamily to determine the catalytic role of an active-site metal ion (2008), J. Mol. Biol., 384, 1174-1189.
Organisms: Escherichia coli
Protein: phoA (P00634)
Substrates and products: 3-nitrobenzyl phosphate + H2O -> 3-nitrobenzoate + phosphate; 4-nitrophenyl phosphate + H2O -> 4-nitrophenol + phosphate; 4-nitrophenyl sulfate + H2O -> 4-nitrophenol + sulfate; bis-4-nitrophenyl phosphate + H2O -> 4-nitrophenol + phosphate; methyl 4-nitrophenyl phosphate + H2O -> methyl phosphate + 4-nitrophenol; methyl 4-nitrophenyl phosphorothioate + H2O -> 4-nitrophenol + methyl phosphorothioate (only the R-enantiomer is detectably hydrolyzed by the enzyme); methyl phosphate + H2O -> methanol + phosphate
Metals and ions: Mg2+ (removal of a third metal ion site near the bimetallo site, containing Mg2+, suggests that the Mg2+ ion participates in general base catalysis. Mg2+ ion stabilizes the transferred phosphoryl group in the transition state, and this interaction is distinct from those mediated by the Zn2+ bimetallo site. Positioning of charged or polar groups to interact with all three nonbridging oxygen atoms of the transferred phosphoryl group is important for catalysis of phosphate monoester hydrolysis); Zn2+ (removal of a third metal ion site near the bimetallo site, containing Mg2+, suggests that the Mg2+ ion participates in general base catalysis. Mg2+ ion stabilizes the transferred phosphoryl group in the transition state, and this interaction is distinct from those mediated by the Zn2+ bimetallo site. Positioning of charged or polar groups to interact with all three nonbridging oxygen atoms of the transferred phosphoryl group is important for catalysis of phosphate monoester hydrolysis)
kcat: wild-type enzyme: kcat/KM (1/M*sec) (4-nitrophenyl phosphate): 33000000, (3-nitrobenzyl phosphate): 18000000, (methyl phosphate): 1200000, (methyl 4-nitrophenyl phosphate): 18, (bis-4-nitrophenyl phosphate): 0.05, (4-nitrophenyl sulfate): 0.01
Variants: E22Y (kcat/KM (1/M*sec) (4-nitrophenyl phosphate): 7200, (3-nitrobenzyl phosphate): 31, (methyl phosphate): 1.6, (methyl 4-nitrophenyl phosphate): 35, (bis-4-nitrophenyl phosphate): 0.07, (4-nitrophenyl sulfate): 0.0000029); R166S (kcat/KM (1/M*sec) (4-nitrophenyl phosphate): 100000, (3-nitrobenzyl phosphate): 2300, (methyl phosphate): 110, (methyl 4-nitrophenyl phosphate): 0.48, (bis-4-nitrophenyl phosphate): 0.05, (4-nitrophenyl sulfate): 0.000058); R166S/E322Y (kcat/KM (1/M*sec) (4-nitrophenyl phosphate): 1.6, (3-nitrobenzyl phosphate): below 0.2, (methyl phosphate): not determined, (methyl 4-nitrophenyl phosphate): 0.24, (bis-4-nitrophenyl phosphate): 0.021, (4-nitrophenyl sulfate): below 0.000001); W322A (kcat/KM (1/M*sec) (4-nitrophenyl phosphate): 8900, (3-nitrobenzyl phosphate): not determined, (methyl phosphate): not determined, (methyl 4-nitrophenyl phosphate): 18, (bis-4-nitrophenyl phosphate): 0.037, (4-nitrophenyl sulfate): not determined)
pH optimum: 8 (assay at)
Temperature optimum: 25 °C (assay at)
Cloning: expressed in Escherichia coli as an N-terminal maltose binding protein (MBP) fusion construct (AP-MBP)
Purification: using affinity chromatography. Typical yields for a 6-L culture are 30-40 mg of pure protein
Names used: alkaline phosphatase

Chaidee, A.; Wongchai, C.; Pfeiffer, W. Extracellular alkaline phosphatase is a sensitive marker for cellular stimulation and exocytosis in heterotroph cell cultures of Chenopodium rubrum (2008), J. Plant Physiol., 165, 1655-1666.
Organisms: Oxybasis rubra
Substrates and products: 4-nitrophenyl phosphate + H2O -> 4-nitrophenol + phosphate; tyrosine phosphate + H2O -> tyrosine + phosphate
Inhibitors (-): molybdate (10 mM, activity of heat-shocked induced phosphatase: -33%); phosphate (2.5 mM, activity of heat-shocked induced phosphatase: -64%); ZnCl2 (0.01 mM, activity of heat-shocked induced phosphatase: -82%)
Specific activity: extracellular alkaline phosphatase shows 3fold more activity with tyrosine phosphate in comparison to p-nitrophenylphosphate
Localisation: extracellular
pH optimum: 3 (pH-optimum of heat-shock-induced phosphatase)
Application: molecular biology (relationship between extracellular pH and the release of alkaline phosphatase using stimuli affecting extracellular pH, i.e. heat shock, nigericin, salicylicacid, benzoic acid, fusicoccin, NaOH, KOH, HCl, and the Golgi apparatus inhibitor BrefeldinA is investigated. Extracellular alkaline phosphatase is a sensitive marker for cellular stimulation)
Names used: extracellular alkaline phosphatase

Lomashvili, K.A.; Garg, P.; Narisawa, S.; Millan, J.L.; ONeill, W.C. Upregulation of alkaline phosphatase and pyrophosphate hydrolysis: potential mechanism for uremic vascular calcification (2008), Kidney Int., 73, 1024-1030.
Organisms: Mus musculus, Rattus norvegicus
Inhibitors (-): levamisole (hydrolysis of pyrophosphate by rat aortic rings is inhibited about half by the nonspecific alkaline phosphatase inhibitor levamisole. Hydrolysis is increased in aortic rings from uremic rats and all of this increase is inhibited by levamisole) [Rattus norvegicus]
Source tissue: aorta [Mus musculus]
Variants: hydrolysis of pyrophosphate by rat aortic rings is reduced about half in aortas from mice lacking TNAP [Mus musculus]; TNAP activity increases twofold in intact aortas and in aortic homogenates from rats made uremic by feeding adenine or by 5/6 nephrectomy. Immunoblotting showsS an increase in protein abundance but there is no increase in TNAP mRNA. An increase in TNAP activity and pyrophosphate hydrolysis also occurres when aortic rings from normal rats are incubated with uremic rat plasma [Rattus norvegicus]
Application: medicine (a circulating factor causes pyrophosphate deficiency by regulating TNAP activity and vascular calcification in renal failure may result from the action of this factor) [Mus musculus, Rattus norvegicus]
Names used: tissue-nonspecific alkaline phosphatase [Mus musculus, Rattus norvegicus]; TNAP [Mus musculus, Rattus norvegicus]

Mark, S.S.; Stolper, S.I.; Baratti, C.; Park, J.Y.; Taku, M.A.; Santiago-Aviles, J.J.; Kricka, L.J. Bioconjugation of alkaline phosphatase to mechanically processed, aqueous suspendible electrospun polymer nanofibers for use in chemiluminescent detection assays (2008), Macromol. Biosci., 8, 484-498.
Organisms: Bos taurus
Protein: ALPI (P19111)
Substrates and products: disodium 3-(4-meth- oxyspiro [1,2-dioxetane-3,2'-(5'-chloro)-tricyclo [3.3.1.13,7]- decan]-4-yl)phenyl phosphate + H2O -> ?
KM: 0.037 mM for 3-(4-methoxyspiro [1,2-dioxetane-3,2'-(5'-chloro)-tricyclo [3.3.1.13,7]-decan]-4-yl)phenyl phosphate (layer-by-layer single-stack, immobilized ALP); 0.04 mM for 3-(4-methoxyspiro [1,2-dioxetane-3,2'-(5'-chloro)-tricyclo [3.3.1.13,7]-decan]-4-yl)phenyl phosphate (direct physical adsorption, immobilized ALP); 0.04 mM for 3-(4-methoxyspiro [1,2-dioxetane-3,2'-(5'-chloro)-tricyclo [3.3.1.13,7]-decan]-4-yl)phenyl phosphate (immobilized ALP); 0.05 mM for 3-(4-methoxyspiro [1,2-dioxetane-3,2'-(5'-chloro)-tricyclo [3.3.1.13,7]-decan]-4-yl)phenyl phosphate (free ALP); 0.1058 mM for 3-(4-methoxyspiro [1,2-dioxetane-3,2'-(5'-chloro)-tricyclo [3.3.1.13,7]-decan]-4-yl)phenyl phosphate (layer-by-layer multi-stack, immobilized ALP); 0.114 mM for 3-(4-methoxyspiro [1,2-dioxetane-3,2'-(5'-chloro)-tricyclo [3.3.1.13,7]-decan]-4-yl)phenyl phosphate (glutaraldehyde X-link DAH, immobilized ALP); 0.1159 mM for 3-(4-methoxyspiro [1,2-dioxetane-3,2'-(5'-chloro)-tricyclo [3.3.1.13,7]-decan]-4-yl)phenyl phosphate (glutaraldehyde X-link, immobilized ALP)
Source tissue: intestine
Variants: biotechnology (aqueous suspendible polymer nanostructures are prepared by simple microtome processing of electrospun nylon 6 nanofibers and are used to immobilize calf intestinal ALP by either covalent or noncovalent bioconjugation chemistries. Noncovalent immobilization of ALP to the mechanically cut nanofibers using a multi-stacked, layer-by-layer approach with the cationic polymer Sapphire II results in the highest enzyme loading. In terms of the overall catalytic performance of the various immobilized ALP systems, a single-stacked layer-by-layer assembly approach resulted in the highest level of enzymatic activity (30.1%) per unit mass of nanofiber support)
Names used: ALP; intestinal alkaline phosphatase

van Mourik, A.; Bleumink-Pluym, N.M.; van Dijk, L.; van Putten, J.P.; Woesten, M.M. Functional analysis of a Campylobacter jejuni alkaline phosphatase secreted via the Tat export machinery (2008), Microbiology, 154, 584-592.
Organisms: Campylobacter jejuni
Substrates and products: 4-nitrophenyl phosphate + H2O -> 4-nitrophenol + phosphate; enzmye exclusively phosphomonoesters as a substrate, and not phosphodiesters
Metals and ions: Ca2+ (required for activity)
Variants: gene disruption reveals that it is the sole alkaline phosphatase in Campylobacter jejuni; substitution of the conserved twin-arginine residues near the N-terminus show that they are essential for enzyme activity
pH optimum: 10
Names used: alkaline phosphatase; PHOA

Orimo, H.; Goseki-Sone, M.; Hosoi, T.; Shimada, T. Functional assay of the mutant tissue-nonspecific alkaline phosphatase gene using U2OS osteoblast-like cells (2008), Mol. Genet. Metab., 94, 375-381.
Organisms: Homo sapiens
Substrates and products: 4-nitrophenyl phosphate + H2O -> 4-nitrophenol + phosphate
Variants: A115V (activity in U2OS cells after 48h after transfection: 0.1%); to determine the mineralizing ability of mutant TNAP proteins, a functional assay is developed that uses U2OS osteoblast-like cells. Expression plasmids containing TNAP mutant cDNAs are constructed and introduced into U2OS cells, which are derived from a human osteosarcoma and exhibit very low alkaline phosphatase (ALP) activity and disabled mineralization. U2OS cells, in which active TNAP cDNAs are introduced, express high ALP activity and mineralized their circumstance when they are cultured with beta-glycerophosphate. An in vitro mineralization assay of U2OS cells transfected with moderate allele cDNAs shows that approximately 35% of TNAP enzymatic activity may be the threshold value for mineralization. In addition, U2OS cells transfected with wild-type TNAP and polymorphism TNAP cDNA shows PHEX (phosphate-regulating gene with homologies to endopeptidases on the X chromosome) induction as in SaOS-2 cells; R54A (activity in U2OS cells after 48h after transfection: 0.1%)
pH optimum: 10 (assay at)
Temperature optimum: 37 °C (assay at)
Names used: tissue-nonspecific alkaline phosphatase; TNAP

Goldberg, R.F.; Austen, W.G.; Zhang, X.; Munene, G.; Mostafa, G.; Biswas, S.; McCormack, M.; Eberlin, K.R.; Nguyen, J.T.; Tatlidede, H.S.; Warren, H.S.; Narisawa, S.; Millan, J.L.; Hodin, R.A. Intestinal alkaline phosphatase is a gut mucosal defense factor maintained by enteral nutrition (2008), Proc. Natl. Acad. Sci. USA, 105, 3551-3556.
Organisms: Homo sapiens
Substrates and products: 4-nitrophenyl phosphate + H2O -> 4-nitrophenol + phosphate; IAP possesses lipopolysaccharide-dephosphorylating activity
Inhibitors (-): phenylalanine
Cloning: human 1.6 kb IAP cDNA is subcloned into the pIRES2-EGFP vector, and the construct thus obtained (pIRES2-IAP-EGFP) is used to transfect into IEC-6, T84, and HT-29 cell lines. Stable cell lines are selected by G418 exposure
Application: medicine (the brush-border enzyme, IAP, has the ability to detoxify lipopolysaccharide and prevent bacterial invasion across the gut mucosal barrier. IAP expression and function are lost with starvation and maintained by enteral feeding. It is likely that the IAP silencing that occurs during starvation is a key component of the gut mucosal barrier dysfunction seen in critically ill patients)
Names used: alkaline phosphatase; ALP

Koutsioulis, D.; Wang, E.; Tzanodaskalaki, M.; Nikiforaki, D.; Deli, A.; Feller, G.; Heikinheimo, P.; Bouriotis, V. Directed evolution on the cold adapted properties of TAB5 alkaline phosphatase (2008), Protein Eng. Des. Sel., 21, 319-327.
Organisms: Antarctic bacterium TAB5
Protein: phoA (Q9KWY4)
Substrates and products: 4-nitrophenyl phosphate + H2O -> 4-nitrophenol + phosphate
kcat: 30 s-1 for 4-nitrophenyl phosphate (pH 10.0, 15°C, mutant S86A/G87A); 70 s-1 for 4-nitrophenyl phosphate (pH 10.0, 15°C, mutant S42G/H135E); 71 s-1 for 4-nitrophenyl phosphate (pH 10.0, 15°C, mutant S42G/S338T); 100 s-1 for 4-nitrophenyl phosphate (pH 10.0, 15°C, mutant G87A); 114 s-1 for 4-nitrophenyl phosphate (pH 10.0, 15°C, mutant S338T); 117 s-1 for 4-nitrophenyl phosphate (pH 10.0, 15°C, mutant G149D); 133 s-1 for 4-nitrophenyl phosphate (pH 10.0, 15°C, mutant S42G); 203 s-1 for 4-nitrophenyl phosphate (pH 10.0, 15°C, mutant S86A); 236 s-1 for 4-nitrophenyl phosphate (pH 10.0, 15°C, wild-type); 303 s-1 for 4-nitrophenyl phosphate (pH 10.0, 15°C, mutant H135E); 361 s-1 for 4-nitrophenyl phosphate (pH 10.0, 15°C, mutant H135E/G149D)
Variants: G149D (mutant shows increased activity after thermal inactivation at 60°C, 120 min: 11.4%, kcat (1/sec) (4-nitrophenyl phosphate): 117); G87A (mutant shows increased activity after thermal inactivation at 60°C, 120 min: 11.4%, kcat (1/sec) (4-nitrophenyl phosphate): 100); H135E (double mutant shows decreased activity after thermal inactivation at 60°C, 120 min: 0.4%, kcat (1/sec) (4-nitrophenyl phosphate): 303); H135E/G149D (double mutant shows decreased activity after thermal inactivation at 60°C, 120 min: 1%, kcat (1/sec) (4-nitrophenyl phosphate): 361); S338T (double mutant shows decreased activity after thermal inactivation at 60°C, 120 min: 0.6%, kcat (1/sec) (4-nitrophenyl phosphate): 114); S42G (double mutant shows decreased activity after thermal inactivation at 60°C, 120 min: 0%, kcat (1/sec) (4-nitrophenyl phosphate): 133); S42G/H135E (double mutant shows decreased activity after thermal inactivation at 60°C, 120 min: 0%, kcat (1/sec) (4-nitrophenyl phosphate): 70); S42G/S338T (double mutant shows decreased activity after thermal inactivation at 60°C, 120 min: 0%, kcat (1/sec) (4-nitrophenyl phosphate): 71); S86A (mutant shows increased activity after thermal inactivation at 60°C, 120 min: 15.6%, kcat (1/sec) (4-nitrophenyl phosphate): 203); S86A/G87A (double mutant shows increased activity after thermal inactivation at 60°C, 120 min: 39.4%, kcat (1/sec) (4-nitrophenyl phosphate): 30)
Molecular weight: 35860 Da (deduced from cDNA)
pH optimum: 10 (assay at)
Temperature optimum: 15 °C (assay at)
Thermal stability: residual activity after after thermal inactivation at 60°C, 120 min: 2.4%; 10-30 °C
Cloning: expressed in Escherichia coli
Purification: using a Q-Sepharose fast flow column and a Sephacryl S200 high-resolution gel-filtration column
Names used: alkaline phosphatase; TAB5 AP

Atyaksheva, L.F.; Chukhrai, E.S.; Poltorak, O.M. The catalytic properties of alkaline phosphatases under various conditions (2008), Russ. J. Phys. Chem. A, 82, 1947-1951.
Organisms: Bos taurus, Escherichia coli, Gallus gallus
Protein: ALPL (Q92058) [Gallus gallus]
Substrates and products: 4-nitrophenyl phosphate + H2O -> 4-nitrophenol + phosphate [Escherichia coli, Bos taurus, Gallus gallus]
KM: 0.00000001 mM for 4-nitrophenyl phosphate (Vmax (mmol/min mg of protein): 1.8 (dimer), 0.42 (tetramer)) [Escherichia coli]; 0.00000035 mM for 4-nitrophenyl phosphate [Bos taurus]; 0.00000035 mM for 4-nitrophenyl phosphate (pH: 8.5) [Gallus gallus]
Source tissue: intestine [Bos taurus, Gallus gallus]
Subunits: dimer (activity of the dimer is three or four times higher than that of the tetramer) [Escherichia coli, Bos taurus, Gallus gallus]; tetramer [Escherichia coli, Bos taurus, Gallus gallus]
pH optimum: 8.5 (assay at) [Escherichia coli, Gallus gallus]; 8.5 (five buffer systems are investigated at pH 8.5: tris, carbonate, hepes, borate, and glycine buffers, and the lowest catalytic activity of alkaline phosphatases at equal pH is observed in the borate buffer. The highest specific activity, is observed in the buffer solution of tris-(oxymethyl)-aminomethane-HCl) [Bos taurus]
Names used: alkaline phosphatase [Escherichia coli, Bos taurus, Gallus gallus]; ALP [Escherichia coli]

Lafay, B.; Ruimy, R.; de Traubenberg, C.R.; Breittmayer, V.; Gauthier, M.J.; Christen, R. Roseobacter algicola sp. nov., a new marine bacterium isolated from the phycosphere of the toxin-producing dinoflagellate Prorocentrum lima (1995), Int. J. Syst. Bacteriol., 45, 290-296.
Organisms: 
Organism: no activity in Marinovum algicola []; no activity in Marinovum algicola ATCC 51442 []

Sakar, A.; Hess, D.; Mondal, H.; Banerjee, S.; Sharma, H.; Das, S. Homodimeric alkaline phosphatase located at Helicoverpa armigera midgut, a putative receptor of Cry1Ac contains -GalNAc in terminal glycan structure as interactive epitope (2009), J. Proteome Res., 8, 1838-1848.
Organisms: Helicoverpa armigera
Protein: B4Z1D6, B4Z1D7
Substrates and products: 4-nitrophenyl phosphate + H2O -> 4-nitrophenol + phosphate
Inhibitors (-): Cry1Ac toxin (environment friendly insecticidal crystal proteins encoded by the spore-forming bacteria Bacillus thuringiensis. Competitive inhibitor; environment friendly insecticidal crystal proteins encoded by the spore-forming bacteria Bacillus thuringiensis. Competitive inhibitor)
Ki: 0.000000316 mM for Cry1Ac toxin (competitive inhibition)
KM: 1.58 mM for 4-nitrophenyl phosphate
Variants: HaALP is identified in the target insect gut brush border membrane vesicles as a receptor of the Bacillus thuringiensis coded Cry1Ac toxin. Lectin-ligand immunoblot assay detects the presence of alpha-GalNAc residue at the nonreducing terminal of the glycan structure in the membrane bound HaALP protein which mediates the toxin-receptor interaction
Subunits: homodimer (2 * 68000, SDS-PAGE)
Molecular weight: 68000 Da (2 * 68000, SDS-PAGE); 138000 Da (gel filtration)
pH optimum: 10.14; 10.3 (assay at)
Temperature optimum: 37 °C (assay at)
Purification: gel filtration chromatography using a pre-equilibrated column containing Sephadex G-150
Names used: alkaline phosphatase; HaALP

Yeung, S.L.; Cheng, C.; Lui, T.K.; Tsang, J.S.; Chan, W.T.; Lim, B.L. Purple acid phosphatase-like sequences in prokaryotic genomes and the characterization of an atypical purple alkaline phosphatase from Burkholderia cenocepacia J2315 (2009), Gene, 440, 1-8.
Organisms: Burkholderia cenocepacia
Protein: BCAM1663 (B4EKR2)
Substrates and products: O-phosphoserine + H2O -> serine + phosphate; O-phosphotyrosine + H2O -> tyrosine + phosphate; p-nitrophenyl phosphate + H2O -> p-nitrophenol + phosphate (activities towards tyrosine phosphatase substrate ENCpYINASL and calcineurin substrate DLDVPIPGRDFRRVpSVAAE were also detected, further substrates: ATP, sn-glycerol 3-phosphate); phosphoenolpyruvate + H2O -> pyruvate + phosphate
Metals and ions: Fe3+ (Fe(III) and Zn(II) binuclear centre); Zn2+ (Fe(III) and Zn(II) binuclear centre)
Inhibitors (-): Mn2+; Ni2+; Sodium molybdate; Zn2+
KM: 0.145 mM for phosphoenolpyruvate; 0.33 mM for p-nitrophenyl phosphate; 0.806 mM for O-Phosphotyrosine; 1.096 mM for O-phosphoserine
kcat: 14.1 s-1 for phosphoenolpyruvate; 48.3 s-1 for O-phosphoserine; 138.1 s-1 for O-Phosphotyrosine; 147.9 s-1 for p-nitrophenyl phosphate
kcat/KM: 40.8 mM-1 s-1 for O-phosphoserine; 94.4 mM-1 s-1 for phosphoenolpyruvate; 171 mM-1 s-1 for O-Phosphotyrosine; 448 mM-1 s-1 for p-nitrophenyl phosphate
Specific activity: 0.02 µmol/min/mg (substrate DLDVPIPGRDFRRVpSVAAE); 1.1 µmol/min/mg (substrate ENCpYINASL); 2.52 µmol/min/mg (substrate phosphoenolpyruvate); 2.59 µmol/min/mg (substrate phosphoserine); 13.73 µmol/min/mg (substrate phosphotyrosine); 14.72 µmol/min/mg (substrate p-nitrophenyl phosphate)
Expression: up-regulated (induced by phosphate deficiency)
Localisation: extracellular space; periplasmic space
Variants: D199A (metal-ligating residue, no activity at pH 8.5); H237A (non-metal linking residue, no activity at pH 8.5); Y202A (metal-ligating residue, no activity at pH 8.5)
Subunits: monomer (1 * 57000, SDS-PAGE, gel filtration)
Molecular weight: 57000 Da (1 * 57000, SDS-PAGE, gel filtration)
pH optimum: 8.5
Cloning: GST-fusion protein expressed in Escherichia coli BL21
Purification: affinity chromatography
Names used: atypical purple alkaline phosphatase; purple acid phosphatase-like protein

Delomenede, M.; Buchet, R.; Mebarek, S. Lansoprazole is an uncompetitive inhibitor of tissue-nonspecific alkaline phosphatase (2009), Acta Biochim. Pol., 56, 301-305.
Organisms: Gallus gallus
Substrates and products: 4-nitrophenyl phosphate + H2O -> 4-nitrophenol + phosphate; phosphocholine + H2O -> choline + phosphate
Inhibitors (-): lansoprazole (uncompetitive); levamisole; vanadate
Ki: 1.74 mM for lansoprazole
KM: 0.7 mM for 4-nitrophenyl phosphate
Purification: treatment of isolated matrix vesicles with phosphatidylinositol-phospholipase
Names used: tissue-nonspecific alkaline phosphatase

Nilgiriwala, K.S.; Bihani, S.C.; Das, A.; Prashar, V.; Kumar, M.; Ferrer, J.L.; Apte, S.K.; Hosur, M.V. Crystallization and preliminary X-ray crystallographic analysis of PhoK, an extracellular alkaline phosphatase from Sphingomonas sp. BSAR-1 (2009), Acta Crystallogr. Sect. F, 65, 917-919.
Organisms: Sphingomonas sp. BSAR-1
Crystal structure: sitting-drop vapour-diffusion method
Cloning: His-tagged version expressed in Escherichia coli BL21(DE3) pLysS
Purification: immobilized metal ion affinity chromatography (Ni2+)
Names used: alkaline phosphatase; phoK

Li, L.; Chang, L.; Pellet-Rostaing, S.; Liger, F.; Lemaire, M.; Buchet, R.; Wu, Y. Synthesis and evaluation of benzo[b]thiophene derivatives as inhibitors of alkaline phosphatases (2009), Bioorg. Med. Chem., 17, 7290-7300.
Organisms: Bos taurus, Sus scrofa
Protein: domestica [Sus scrofa]
Substrates and products: 4-nitrophenyl phosphate + H2O -> 4-nitrophenol + phosphate [Sus scrofa, Bos taurus]
Inhibitors (-): (2Z)-2-(benzoylamino)-3-[2-[4-(trifluoromethyl)phenyl]-1-benzothiophen-3-yl]prop-2-enoate (with 0.1 mM 35% remaining activity) [Bos taurus]; (4-methoxyphenyl)[2-(4-methoxyphenyl)-1-benzothiophen-3-yl]methanone (with 0.1 mM 70% remaining activity) [Bos taurus]; 1-(2-phenyl-1-benzothiophen-3-yl)methanamine (with 0.4 mM 76% remaining activity) [Sus scrofa]; 1-benzothiophen-3-yl 4-fluorophenyl ether (with 0.4 mM 78% remaining activity) [Sus scrofa]; 1-benzothiophen-3-yl(4-methoxyphenyl)methanone (with 0.1 mM 40% remaining activity) [Bos taurus]; 1-benzothiophen-3-yl(phenyl)methanone (with 0.1 mM 43% remaining activity) [Bos taurus]; 2-(1-benzothiophen-2-yl)aniline (with 0.4 mM 70% remaining activity) [Sus scrofa]; 2-(2-chlorophenyl)-1-benzothiophene-3-carbaldehyde (with 0.1 mM 63% remaining activity) [Bos taurus]; 2-(2-methylphenyl)-1-benzothiophene-3-carbonitrile (with 0.1 mM 5% remaining activity) [Bos taurus]; 2-(2-nitrophenyl)-1-benzothiophene-3-carbaldehyde (with 0.4 mM 78% remaining activity) [Sus scrofa]; 2-(3-chlorophenyl)-1-benzothiophene-3-carbaldehyde (with 0.1 mM 62% remaining activity) [Bos taurus]; 2-(3-formyl-1-benzothiophen-2-yl)benzonitrile (with 0.4 mM 79% remaining activity) [Sus scrofa]; 2-(3-methoxy-1-benzothiophen-2-yl)benzonitrile (with 0.1 mM 57% remaining activity) [Bos taurus]; 2-(3-methoxy-1-benzothiophen-2-yl)benzonitrile (with 0.4 mM 79% remaining activity) [Sus scrofa]; 2-(3-pyridine)-3-oxime-benzo[b]thiophene (with 0.4 mM 71% remaining activity) [Sus scrofa]; 2-(4-chlorophenyl)-1-benzothiophene-3-carbaldehyde (with 0.1 mM 9% remaining activity) [Bos taurus]; 2-(4-chlorophenyl)-1-benzothiophene-3-carbonitrile (with 0.1 mM 69% remaining activity) [Bos taurus]; 2-(4-methoxyphenyl)-1-benzothiophene-3-carbaldehyde (with 0.1 mM 37% remaining activity) [Bos taurus]; 2-(naphthalen-2-yl)-1-benzothiophene-3-carbonitrile (with 0.1 mM 18% remaining activity) [Bos taurus]; 2-(pyridin-3-yl)-1-benzothiophene-3-carbaldehyde (with 0.4 mM 79% remaining activity) [Sus scrofa]; 2-iodo-1-benzothiophene (with 0.1 mM 41% remaining activity) [Bos taurus]; 2-iodo-1-benzothiophene (with 0.4 mM 54% remaining activity) [Sus scrofa]; 2-phenyl-1-benzothiophene-3-carbaldehyde (with 0.1 mM 41% remaining activity) [Bos taurus]; 2-phenyl-1-benzothiophene-3-carbaldehyde (with 0.4 mM 77% remaining activity) [Sus scrofa]; 2-phenyl-1-benzothiophene-3-carbonitrile (with 0.1 mM 76% remaining activity) [Bos taurus]; 2-phenyl-3-oxime-benzo[b]thiophene (with 0.1 mM 1% remaining activity) [Bos taurus]; 2-phenyl-3-oxime-benzo[b]thiophene (with 0.4 mM 68% remaining activity) [Sus scrofa]; 2-phenyl-benzo[b]thiophene-3-carboxylic acid (with 0.4 mM 78% remaining activity) [Sus scrofa]; 2-[3-(2,2,2-trifluoroethyl)-1-benzothiophen-2-yl]benzonitrile (with 0.1 mM 70% remaining activity) [Bos taurus]; 2-[3-(4-chlorophenoxy)-1-benzothiophen-2-yl]benzonitrile (with 0.4 mM 79% remaining activity) [Sus scrofa]; 2-[3-(4-fluorophenoxy)-1-benzothiophen-2-yl]benzonitrile (with 0.1 mM 66% remaining activity) [Bos taurus]; 2-[4-(1-benzothiophen-3-yl)piperazin-1-yl]phenol (with 0.1 mM 49% remaining activity) [Bos taurus]; 2-[4-(trifluoromethyl)phenyl]-1-benzothiophene-3-carbaldehyde (with 0.1 mM 30% remaining activity) [Bos taurus]; 3-(3-methoxy-1-benzothiophen-2-yl)pyridine (with 0.4 mM 44% remaining activity) [Sus scrofa]; 3-(3-methoxy-1-benzothiophen-2-yl)quinoline (with 0.1 mM 64% remaining activity) [Bos taurus]; 3-(4-fluorophenoxy)-1-benzothiophene 1-oxide (with 0.4 mM 79% remaining activity) [Sus scrofa]; 3-methoxy-2-(2-methylphenyl)-1-benzothiophene (with 0.1 mM 73% remaining activity) [Bos taurus]; 3-methoxy-2-(4-methoxyphenyl)-1-benzothiophene (with 0.1 mM 78% remaining activity) [Bos taurus]; 4-(1-benzothiophen-3-yloxy)benzaldehyde (with 0.1 mM 9% remaining activity) [Bos taurus]; 4-[(1-oxido-1-benzothiophen-3-yl)oxy]benzonitrile (with 0.4 mM 67% remaining activity) [Sus scrofa]; 6-(1-benzothiophen-3-yl)-2,3,5,6-tetrahydroimidazo[2,1-b][1,3]thiazole (with 0.4 mM 19% remaining activity) [Sus scrofa]
Inhibitors (-): 6-(1-benzothiophen-3-yl)-5,6-dihydroimidazo[2,1-b][1,3]thiazole (with 0.4 mM 11% remaining activity) [Sus scrofa]; levamisole (with 0.4 mM 10% remaining activity) [Sus scrofa]; methyl (2E)-2-(benzoylamino)-3-[2-(4-methoxyphenyl)-1-benzothiophen-3-yl]prop-2-enoate (with 0.1 mM 77% remaining activity) [Bos taurus]; methyl 3-(1-benzothiophen-3-yl)-N-benzoylalaninate (with 0.4 mM 74% remaining activity) [Sus scrofa]; methyl N-benzoyl-3-[2-[4-(trifluoromethyl)phenyl]-1-benzothiophen-3-yl]alaninate (with 0.1 mM 63% remaining activity) [Bos taurus]
Ki: 0.085 mM for 6-(1-benzothiophen-3-yl)-5,6-dihydroimidazo[2,1-b][1,3]thiazole [Sus scrofa]; 0.093 mM for levamisole [Sus scrofa]; 0.135 mM for 6-(1-benzothiophen-3-yl)-2,3,5,6-tetrahydroimidazo[2,1-b][1,3]thiazole [Sus scrofa]
IC50: aus tab [Sus scrofa]
Source tissue: intestine [Bos taurus]; kidney [Sus scrofa]
Purification: commercial product [Sus scrofa, Bos taurus]
Names used: alkaline phosphatase [Sus scrofa, Bos taurus]

Lanier, M.; Sergienko, E.; Simao, A.M.; Su, Y.; Chung, T.; Millan, J.L.; Cashman, J.R. Design and synthesis of selective inhibitors of Placental Alkaline Phosphatase (2010), Bioorg. Med. Chem., 18, 573-579.
Organisms: Homo sapiens
Substrates and products: 2-chloro-5-(4-methoxyspiro (1,2-dioxetane-3,2'-(5'-chloro)tricyclo[3.3.1.13,7]decan)-4-yl)phenyl phosphate + H2O -> 2-chloro-5-(4-methoxyspiro (1,2-dioxetane-3,2'-(5'-chloro)tricyclo[3.3.1.13,7]decan)-4-yl)phenol + phosphate (CDP-star)
Inhibitors (-): 1-(3,4-dihydroxyphenyl)-2-(1H-imidazol-1-yl)ethanone; 1-(3,4-dihydroxyphenyl)-2-(2-ethyl-1H-imidazol-1-yl)ethanone; 1-(3,4-dihydroxyphenyl)-2-(2-methyl-1H-benzimidazol-1-yl)ethanone; 1-(3,4-dihydroxyphenyl)-2-(2-methyl-1H-imidazol-1-yl)ethanone; 1-(3,4-dihydroxyphenyl)-2-(2-phenyl-1H-imidazol-1-yl)ethanone; 1-(3,4-dihydroxyphenyl)-2-(4-methyl-1H-imidazol-1-yl)ethanone; 1-(3,4-dihydroxyphenyl)-2-(4-methyl-1H-pyrazol-1-yl)ethanone; 1-(3,4-dihydroxyphenyl)-2-(4H-1,2,4-triazol-4-yl)ethanone; 1-(3,4-dihydroxyphenyl)-2-(5,6-dimethyl-1H-benzimidazol-1-yl)ethanone; 1-(3,4-dihydroxyphenyl)-2-(propan-2-ylamino)ethanone; 1-(3,4-dihydroxyphenyl)-2-[(4,6-dimethylpyrimidin-2-yl)sulfanyl]ethanone; 1-(3,4-dihydroxyphenyl)-2-[(4-methyl-5-phenyl-4H-1,2,4-triazol-3-yl)sulfanyl]ethanone; 1-(3,4-dihydroxyphenyl)-2-[[1-(4-methoxyphenyl)-1H-tetrazol-5-yl]sulfanyl]ethanone; 2-(1H-benzimidazol-1-yl)-1-(3,4-dihydroxyphenyl)ethanone; 2-(1H-benzimidazol-2-ylamino)-1-(3,4-dihydroxyphenyl)ethanone; 2-(4-bromo-1H-imidazol-1-yl)-1-(3,4-dihydroxyphenyl)ethanone; 2-(4-bromo-2-methyl-1H-imidazol-1-yl)-1-(3,4-dihydroxyphenyl)ethanone; 2-[[2-(3,4-dihydroxyphenyl)-2-oxoethyl]sulfanyl]-4-(methoxymethyl)-6-methylpyridine-3-carbonitrile; 3-[2-(3,4-dihydroxyphenyl)-2-oxoethyl]-6,7-dimethoxy-2-benzofuran-1(3H)-one; 4-[[(4,6-dimethylpyrimidin-2-yl)amino]methyl]benzene-1,2-diol
IC50: 0.0006 mM for 1-(3,4-dihydroxyphenyl)-2-[(4,6-dimethylpyrimidin-2-yl)sulfanyl]ethanone; 0.0008 mM for 2-(1H-benzimidazol-1-yl)-1-(3,4-dihydroxyphenyl)ethanone; 0.0012 mM for 1-(3,4-dihydroxyphenyl)-2-(1H-imidazol-1-yl)ethanone; 0.0012 mM for 1-(3,4-dihydroxyphenyl)-2-(2-methyl-1H-benzimidazol-1-yl)ethanone; 0.002 mM for 1-(3,4-dihydroxyphenyl)-2-[[1-(4-methoxyphenyl)-1H-tetrazol-5-yl]sulfanyl]ethanone; 0.0021 mM for 1-(3,4-dihydroxyphenyl)-2-(1H-imidazol-1-yl)ethanone; 0.0022 mM for 2-[[2-(3,4-dihydroxyphenyl)-2-oxoethyl]sulfanyl]-4-(methoxymethyl)-6-methylpyridine-3-carbonitrile; 0.0025 mM for 1-(3,4-dihydroxyphenyl)-2-[(4,6-dimethylpyrimidin-2-yl)sulfanyl]ethanone; 0.0027 mM for 2-(1H-benzimidazol-1-yl)-1-(3,4-dihydroxyphenyl)ethanone; 0.0027 mM for 1-(3,4-dihydroxyphenyl)-2-(4-methyl-1H-pyrazol-1-yl)ethanone; 0.003 mM for 3-[2-(3,4-dihydroxyphenyl)-2-oxoethyl]-6,7-dimethoxy-2-benzofuran-1(3H)-one; 0.0033 mM for 1-(3,4-dihydroxyphenyl)-2-(2-methyl-1H-imidazol-1-yl)ethanone; 0.0042 mM for 1-(3,4-dihydroxyphenyl)-2-(2-ethyl-1H-imidazol-1-yl)ethanone; 0.0048 mM for 2-[[2-(3,4-dihydroxyphenyl)-2-oxoethyl]sulfanyl]-4-(methoxymethyl)-6-methylpyridine-3-carbonitrile; 0.0049 mM for 2-(4-bromo-2-methyl-1H-imidazol-1-yl)-1-(3,4-dihydroxyphenyl)ethanone; 0.0058 mM for 1-(3,4-dihydroxyphenyl)-2-(4-methyl-1H-imidazol-1-yl)ethanone; 0.0058 mM for 1-(3,4-dihydroxyphenyl)-2-(5,6-dimethyl-1H-benzimidazol-1-yl)ethanone; 0.0062 mM for 2-(1H-benzimidazol-2-ylamino)-1-(3,4-dihydroxyphenyl)ethanone; 0.0067 mM for 1-(3,4-dihydroxyphenyl)-2-[(4-methyl-5-phenyl-4H-1,2,4-triazol-3-yl)sulfanyl]ethanone; 0.008 mM for 1-(3,4-dihydroxyphenyl)-2-[[1-(4-methoxyphenyl)-1H-tetrazol-5-yl]sulfanyl]ethanone; 0.0086 mM for 1-(3,4-dihydroxyphenyl)-2-[(4,6-dimethylpyrimidin-2-yl)sulfanyl]ethanone; 0.0087 mM for 2-(4-bromo-2-methyl-1H-imidazol-1-yl)-1-(3,4-dihydroxyphenyl)ethanone; 0.0091 mM for 2-(1H-benzimidazol-2-ylamino)-1-(3,4-dihydroxyphenyl)ethanone; 0.0134 mM for 1-(3,4-dihydroxyphenyl)-2-(4H-1,2,4-triazol-4-yl)ethanone; 0.0148 mM for 2-(1H-benzimidazol-1-yl)-1-(3,4-dihydroxyphenyl)ethanone; 0.0158 mM for 2-(4-bromo-1H-imidazol-1-yl)-1-(3,4-dihydroxyphenyl)ethanone; 0.0172 mM for 1-(3,4-dihydroxyphenyl)-2-(2-phenyl-1H-imidazol-1-yl)ethanone; 0.018 mM for 2-(1H-benzimidazol-1-yl)-1-(3,4-dihydroxyphenyl)ethanone; 0.0263 mM for 1-(3,4-dihydroxyphenyl)-2-(2-methyl-1H-benzimidazol-1-yl)ethanone; 0.0292 mM for 3-[2-(3,4-dihydroxyphenyl)-2-oxoethyl]-6,7-dimethoxy-2-benzofuran-1(3H)-one; 0.0302 mM for 1-(3,4-dihydroxyphenyl)-2-(1H-imidazol-1-yl)ethanone; 0.0393 mM for 1-(3,4-dihydroxyphenyl)-2-(propan-2-ylamino)ethanone; 0.0411 mM for 1-(3,4-dihydroxyphenyl)-2-(4-methyl-1H-imidazol-1-yl)ethanone; 0.0475 mM for 2-(4-bromo-1H-imidazol-1-yl)-1-(3,4-dihydroxyphenyl)ethanone; 0.0495 mM for 1-(3,4-dihydroxyphenyl)-2-[(4,6-dimethylpyrimidin-2-yl)sulfanyl]ethanone; 0.0512 mM for 4-[[(4,6-dimethylpyrimidin-2-yl)amino]methyl]benzene-1,2-diol; 0.0533 mM for 1-(3,4-dihydroxyphenyl)-2-(4-methyl-1H-pyrazol-1-yl)ethanone; 0.0646 mM for 1-(3,4-dihydroxyphenyl)-2-(2-methyl-1H-imidazol-1-yl)ethanone; 0.0783 mM for 1-(3,4-dihydroxyphenyl)-2-(2-methyl-1H-imidazol-1-yl)ethanone; 0.0938 mM for 2-(1H-benzimidazol-2-ylamino)-1-(3,4-dihydroxyphenyl)ethanone
KM: 0.01 mM for 2-chloro-5-(4-methoxyspiro (1,2-dioxetane-3,2'-(5'-chloro)tricyclo[3.3.1.13,7]decan)-4-yl)phenyl phosphate; 0.085 mM for 2-chloro-5-(4-methoxyspiro (1,2-dioxetane-3,2'-(5'-chloro)tricyclo[3.3.1.13,7]decan)-4-yl)phenyl phosphate; 0.177 mM for 2-chloro-5-(4-methoxyspiro (1,2-dioxetane-3,2'-(5'-chloro)tricyclo[3.3.1.13,7]decan)-4-yl)phenyl phosphate
Source tissue: bone; germ cell; intestine; kidney; liver; placenta; syncytiotrophoblast
Names used: germ cell alkaline phosphatase; intestinal alkaline phosphatase; placental alkaline phosphatase; tissue-nonspecific alkaline phosphatase